Automatic matches of the figure's words to Homo sapiens gene names (unchecked): CRP

Caption: Schematic overview of energy generation by AC and EC. We propose the following cellular models of energy generation; (a) Under normoxic/resting conditions, AC predominantly use glucose to support glycogenesis and anaerobic glycolysis (green) as well as the TCA cycle (purple) via pyruvate synthesis. Brain EC sparingly utilize glucose directly to support glycolysis, but glutamate and/or β-oxidation likely contribute to EC TCA cycle to maintain the central carbohydrate metabolism. (b) During injury conditions, elevated glycogen and pyruvate reserves, pCR as well as excellent antioxidant capacity in AC demonstrate a high metabolic flexibility. Comparatively EC are more metabolically rigid, attempting to sustain their resting/baseline profile at almost all cost. Arrow thickness represents the degree of pathway activity. The number of repeated circles (NAD + ) and rectangles (ATP and CR) indicate the metabolite level. Metabolite abundance is indicated by rectangle transparency with dark and light depicting high and low levels respectively under different conditions. The dotted arrow indicates inactivated pathways.
Paper: Cell-specific metabolomic responses to injury: novel insights into blood-brain barrier modulation. Sheng-Fu Huang, et al. Sci Rep. 2020;10:7760. PMC7210983, F7
Pathway figure: Energy generation by AC and EC
